Cdc42ep3 (MGI:MGI:2384718)
GO-CAM causal activity model. Organism: Mus musculus.

Annotated activities:
- Cdc42ep3 has protein binding; input Rhoq [physical interaction: PMID 10490598]